Selected part of the central metabolism in C
Comparative 13C Metabolic Flux Analysis of Pyruvate Dehydrogenase Complex-Deficient, l-Valine-Producing Corynebacterium glutamicum. Tobias Bartek, et al. Appl Environ Microbiol. 2011 Sep;77(18):6644-6652. PMC3187166, F1

Selected part of the central metabolism in C. glutamicum. The l-valine pathway is marked in yellow. The enzymes inactivated or overexpressed in some of the analyzed strains are shown in green. Heterologous transhydrogenase genes (blue) are expressed in the strain C. glutamicum Δace Δpqo(pJC4ilvBNCE)(pBB1pntAB). Abbreviations: EMP, glycolysis; PPP, pentose phosphate pathway; TCA, tricarboxylic acid cycle; PTS, phosphotransferase system; GAPDH, glyceraldehyde-3-phosphate dehydrogenase; PK, pyruvate kinase; PDHC, pyruvate dehydrogenase complex; PQO, pyruvate-quinone oxidoreductase; AK, acetate kinase; PTA, phosphotransacetylase; CS, citrate synthase; PEPCx, phosphoenolpyruvate carboxylase; PEPCk, phosphoenolpyruvate carboxykinase; PCx, pyruvate carboxylase; ODx, oxaloacetate decarboxylase; ME, malic enzyme; MQO, malate-quinone oxidoreductase; MDH, malate dehydrogenase; AHAS, acetohydroxyacid synthase; AHAIR, acetohydroxyacid isomeroreductase; DHAD, dihydroxyacid dehydratase; TA, valine transaminase; THD, transhydrogenase.

Possible Homo sapiens genes, matched automatically to the figure's text: PTS, GAPDH, ENO1, CS
